Tricarboxylic acid cycle in Pseudoalteromonas translucida (strain TAC 125)

Class: Carbohydrate metabolism

Sub-pathway: succinate from succinyl-CoA (ligase route)
Step 1 of 1: Succinate--CoA ligase [ADP-forming] subunit beta, gene sucC (PSHAa1645), UniProt Q3IGW5, EC 6.2.1.5
  succinyl-CoA + ADP + phosphate => succinate + ATP + CoA [RHEA:17661]
  succinyl-CoA + GDP + phosphate => GTP + succinate + CoA [RHEA:22120]
  Cofactors: Mg(2+)
  Function: Succinyl-CoA synthetase functions in the citric acid cycle (TCA), coupling the hydrolysis of succinyl-CoA to the synthesis of either ATP or GTP and thus represents the only step of substrate-level phosphorylation in the TCA. The beta subunit provides nucleotide specificity of the enzyme and binds the substrate succinate, while the binding sites for coenzyme A and phosphate are found in the alpha subunit.
  Evidence for the pathway: by sequence model
